SynGO synapse annotation of Grik4
GO-CAM causal activity model. Organism: Mus musculus.
Rationale: KA1 kainate receptor 8/9/2017 Pim Fig.4: "Ultrastructural localization of kainate receptor subunits at mossy fiber synapses" - Literal: "Localization of gold labeling was common in the presynaptic mossy terminals (m) as well as in postsynaptic spines ... Gold often is associated with the presynaptic or postsynaptic cell membranes (arrowheads)" Fig.5: "Distribution of immunogold particles at mossy fiber synapses" - Literal: "Analysis of the gold particles measured within 50 nm from the presynaptic and postsynaptic membrane revealed that KA1 and KA2 are concentrated within 20-30 nm of the synaptic membrane (Fig. 5). For KA1 subunits, the major peak of distribution was on the presynaptic membrane, and a smaller peak of distribution was near the postsynaptic membrane in both synaptic and extrasynaptic zones. Although there is a substantial concentration at synaptic sites, the relative amounts of presynaptic versus postsynaptic labeling is a little more prevalent in extrasynaptic sites. KA2 subunits were located predominantly on the postsynaptic membrane in synaptic and extrasynaptic areas (Fig. 5, graphs)." - Based on the known transmembrane topology of the protein, the "integral component of ... membrane" term was chosen.. Experimental description: Immunolabeling and imaging analysis. Adult mice were transcardially perfused with 4% paraformaldehyde. Brains were removed, cryopro- tected in 20% sucrose in PBS, frozen, and cut into 30-

Annotated activities:
1. activity of Grik4 [electron microscopy, immunodetection assay: PMID 12954862]
   occurs in: postsynaptic membrane (part of hippocampal mossy fiber to CA3 synapse) [PMID 12954862]

Gene products: Grik4